Poly [ADP-ribose] polymerase 10 (gene PARP10, UniProt Q53GL7, HMDBP08867, locus 8q24.3); also called PARP-10, ADP-ribosyltransferase diphtheria toxin-like 10, ARTD10

Organism: Homo sapiens
EC: 2.4.2.-
Location: Nucleus; Cytoplasm; nucleolus
General function: Involved in nucleotide binding
Specific function: May play a role in cell proliferation. May be required for the maintenance of cell cycle progression.
Domains: PARP (PF00644)

Reactions
NAD+(ADP-D-ribosyl)(n)-acceptor = Niacinamide + (ADP-D-ribosyl)(n + 1)-acceptor (experimental data)

Associated metabolites
NAD; Niacinamide

Gene Ontology
Biological process: regulation of chromatin assembly; protein poly-ADP-ribosylation; negative regulation of fibroblast proliferation
Cellular component: Golgi apparatus; nucleus
Function: transferase activity, transferring pentosyl groups; nad+ adp-ribosyltransferase activity; transferase activity, transferring glycosyl groups; transferase activity; catalytic activity
Molecular function: NAD+ ADP-ribosyltransferase activity

References
PMID 14702039, PMID 15489334, PMID 19608861, PMID 15674325, PMID 16455663